Ankrah2021 - Genome scale metabolic model of Drosophila gut microbe Lactobacillus plantarum (BioModels MODEL2002040006): Threonine metabolism
Organism: Lactiplantibacillus plantarum
1 reaction and 1 gene.

reaction | equation | compartment | EC | gene rule | PMID
Threonine aldolase | L-Threonine => Acetaldehyde + Glycine | cytoplasm | 4.1.2.5 | non-geneassociatedreaction | -